Caffeate (cpd00881) in ModelSEED biochemistry

formula C9H7O4, charge -1, mass 179.0; SMILES O=C([O-])/C=C/c1ccc(O)c(O)c1; InChIKey QAIPRVGONGVQAS-DUXPYHPUSA-M

Synonyms: (2E)-3-(3,4-dihydroxyphenyl)acrylate; (2E)-3-(3,4-dihydroxyphenyl)prop-2-enoate; (2E)-3-(3,4-dihydroxyphenyl)prop-2-enoic acid; (E)-caffeate; 3,4-Dihydroxy-trans-cinnamate; 3,4-Dihydroxycinnamic acid; 3,4-dihydroxy-cinnamate; 3,4-dihydroxy-trans-cinnamate

KEGG C01197, C01481; MetaCyc CPD-676; ChEBI 57770; BiGG 34dhcinm

Formed in:
- L-Dopa <=> NH3 + Caffeate (rxn01498, EC 4.3.1.11, 4.3.1.23)
- O2 + 2 H+ + 4-Coumarate => H2O + Caffeate (rxn02116, EC 1.14.18.1)
- H2O + Chlorogenate => H+ + Quinate + Caffeate (rxn02149, EC 3.1.1.42)
- 4-Coumarate => Caffeate (rxn07617, EC 1.14.13.-)
- H2O [inside] + Chlorogenate [inside] => H+ [outside] + Quinate [inside] + Caffeate [inside] (rxn12245)
- Caffeate [inside] <=> Caffeate [outside] (rxn12396)
- H+ [outside] + Caffeate [outside] <=> H+ [inside] + Caffeate [inside] (rxn12397)
- NADPH + O2 + H+ + 4-Coumarate => H2O + NADP + Caffeate (rxn21324)
- NADPH + O2 + 4-Coumarate => NADP + Caffeate (rxn30774)
- H2O + 5-O-Caffeoylshikimic acid <=> H+ + Shikimate + Caffeate (rxn40440)
- O2 + 4-Coumarate + FADH2 => H2O + FAD + Caffeate (rxn41760)
- O2 + 4-Coumarate + Reduced flavin <=> H2O + H+ + Caffeate + Flavin (rxn43159, EC 1.14.14.96)
- H2O + ground state (2E,5E)-6-(3,4-dihydroxyphenyl)-2-hydroxy-4-oxohexa-2,5-dienoate => Pyruvate + H+ + Caffeate (rxn46843)
- H2O + caffeoylshikimate <=> H+ + Shikimate + Caffeate (rxn52779)
Consumed in:
- ATP + CoA + Caffeate <=> PPi + AMP + Caffeoyl-CoA (rxn01427, EC 6.2.1.12)
- O2 + Caffeate => 2 H+ + 3-(2-Carboxyethenyl)-cis,cis-muconate (rxn02413, EC 1.13.11.22)
- S-Adenosyl-L-methionine + Caffeate <=> S-Adenosyl-homocysteine + H+ + Ferulate (rxn02414, EC 2.1.1.68)
- H+ + Caffeate => CO2 + 3,4-Dihydroxystyrene (rxn02415, EC 4.1.1.-)
- Caffeate <=> (2Z)-3-(3,4-dihydroxyphenyl)prop-2-enoic acid (rxn24826, EC 5.2.-.-, 5.2.1.-)
- Caffeate + hn <=> (2Z)-3-(3,4-dihydroxyphenyl)prop-2-enoic acid (rxn41305)
- Caffeate + 3-(3,4-dihydroxyphenyl)propanoyl-CoA <=> Caffeoyl-CoA + Dihydrocaffeic acid (rxn42997, EC 2.8.3.23)
- UDP-glucose + Caffeate <=> UDP + 1-Caffeoyl-beta-D-glucose (rxn54294)